EC 5.3.2.5: 2,3-diketo-5-methylthiopentyl-1-phosphate enolase

Other names: DK-MTP-1-P enolase; RuBisCO-like protein
Class: Isomerases (EC 5.-.-.-) > Intramolecular oxidoreductases (EC 5.3.-.-) > Interconverting keto- and enol-groups (EC 5.3.2.-)
Reaction catalysed:
- 5-methylsulfanyl-2,3-dioxopentyl phosphate = 2-hydroxy-5-methylsulfanyl-3-oxopent-1-enyl phosphate
Rhea reactions: 5-methylsulfanyl-2,3-dioxopentyl phosphate = 2-hydroxy-5-methylsulfanyl-3-oxopent-1-enyl phosphate (RHEA:18769)
Comments:
- The enzyme participates in the methionine salvage pathway in Bacillus subtilis.
- In some species a single bifunctional enzyme, EC 3.1.3.77, catalyzes both this reaction and that of EC 3.1.3.87.
- Formerly EC 5.3.2.n1.
Cofactors recorded on its proteins: Mg(2+) (27)
Pathways recorded on its proteins:
- Amino-acid biosynthesis; L-methionine biosynthesis via salvage pathway; L-methionine from S-methyl-5-thio-alpha-D-ribose 1-phosphate (27)

Swiss-Prot proteins (27 in 27 organisms):
- Bacillus anthracis: mtnW (Q81MJ2)
- Bacillus anthracis (strain A0248): mtnW (C3P745)
- Bacillus anthracis (strain CDC 684 / NRRL 3495): mtnW (C3LIA6)
- Bacillus cereus (strain 03BB102): mtnW (C1EQR1)
- Bacillus cereus (strain AH187): mtnW (B7HN14)
- Bacillus cereus (strain AH820): mtnW (B7JL16)
- Bacillus cereus (strain ATCC 10987 / NRS 248): mtnW (Q731R2)
- Bacillus cereus (strain ATCC 14579 / DSM 31 / CCUG 7414 / JCM 2152 / NBRC 15305 / NCIMB 9373 / NCTC 2599 / NRRL B-3711): mtnW (Q819E8)
- Bacillus cereus (strain B4264): mtnW (B7H927)
- Bacillus cereus (strain G9842): mtnW (B7IWE8)
- Bacillus cereus (strain Q1): mtnW (B9IWP9)
- Bacillus cereus (strain ZK / E33L): mtnW (Q635P3)
- Bacillus cytotoxicus (strain DSM 22905 / CIP 110041 / 391-98 / NVH 391-98): mtnW (A7GS60)
- Bacillus licheniformis (strain ATCC 14580 / DSM 13 / JCM 2505 / CCUG 7422 / NBRC 12200 / NCIMB 9375 / NCTC 10341 / NRRL NRS-1264 / Gibson 46): mtnW (Q65KJ8)
- Bacillus mycoides (strain KBAB4) (Bacillus weihenstephanensis): mtnW (A9VFD9)
- Bacillus pumilus (strain SAFR-032): mtnW (A8FCG8)
- Bacillus subtilis (strain 168): mtnW (O31666)
- Bacillus thuringiensis (strain Al Hakam): mtnW (A0RI42)
- Bacillus thuringiensis subsp. konkukian (strain 97-27): mtnW (Q6HEC9)
- Bacillus velezensis (strain DSM 23117 / BGSC 10A6 / LMG 26770 / FZB42) (Bacillus amyloliquefaciens subsp. plantarum): mtnW (A7Z3X4)
- Exiguobacterium artemiae (strain DSM 17290 / CCUG 55495 / CIP 109462 / JCM 13490 / 255-15) (Exiguobacterium sibiricum): mtnW (B1YIY2)
- Geobacillus kaustophilus (strain HTA426): mtnW (Q5L1E2)
- Geobacillus sp. (strain WCH70): mtnW (C5D7U9)
- Geobacillus thermodenitrificans (strain NG80-2): mtnW (A4ILL5)
- Microcystis aeruginosa: mtnW (A8YER2)
- Microcystis aeruginosa (strain NIES-843 / IAM M-2473): mtnW (B0JTU1)
- Shouchella clausii (strain KSM-K16) (Alkalihalobacillus clausii): mtnW (Q5WH45)
